MNXR99315: Beta oxidation fatty acid

Reaction: octanoyl-CoA + 5 NADH + 5 acetyl-CoA + 4 FADH2 + 13 H(+) = (2E)-octadecenoyl-CoA + 4 FAD + 5 CoA + 5 NAD(+) + 5 H2O
Mass and charge balanced.
Compounds:
- octanoyl-CoA (MNXM1093479; chebi:57386), C29H46N7O17P3S, charge -4, SMILES CCCCCCCC(=O)SCCNC(=O)CCNC(=O)[C@H](O)C(C)(C)COP(=O)([O-])OP(=O)([O-])OC[C@H]1O[C@@H](N2C=NC3=C2N=CN=C3N)[C@H](O)[C@@H]1OP(=O)([O-])[O-]
- NADH (MNXM10; chebi:57945), C21H27N7O14P2, charge -2, SMILES NC(=O)C1=CN([C@@H]2O[C@H](COP(=O)([O-])OP(=O)([O-])OC[C@H]3O[C@@H](N4C=NC5=C4N=CN=C5N)[C@H](O)[C@@H]3O)[C@@H](O)[C@H]2O)C=CC1
- acetyl-CoA (MNXM1104266; chebi:57288), C23H34N7O17P3S, charge -4, SMILES CC(=O)SCCNC(=O)CCNC(=O)[C@H](O)C(C)(C)COP(=O)([O-])OP(=O)([O-])OC[C@H]1O[C@@H](N2C=NC3=C2N=CN=C3N)[C@H](O)[C@@H]1OP(=O)([O-])[O-]
- FADH2 (MNXM1105762; chebi:58307), C27H33N9O15P2, charge -2, SMILES CC1=CC2=C(C=C1C)N(C[C@H](O)[C@H](O)[C@H](O)COP(=O)([O-])OP(=O)([O-])OC[C@H]1O[C@@H](N3C=NC4=C3N=CN=C4N)[C@H](O)[C@@H]1O)C1=C(N2)C(=O)NC(=O)N1
- H(+) (MNXM1; mnx:PROTON), H, charge 1, SMILES [H+]
- (2E)-octadecenoyl-CoA (MNXM1104783; chebi:71412), C39H64N7O17P3S, charge -4, SMILES CCCCCCCCCCCCCCC/C=C/C(=O)SCCNC(=O)CCNC(=O)[C@H](O)C(C)(C)COP(=O)([O-])OP(=O)([O-])OC[C@H]1O[C@@H](N2C=NC3=C2N=CN=C3N)[C@H](O)[C@@H]1OP(=O)([O-])[O-]
- FAD (MNXM1364149; chebi:57692), C27H33N9O15P2, charge 0, SMILES CC1=CC2=C(C=C1C)N(C[C@H](O)[C@H](O)[C@H](O)COP(=O)(O)OP(=O)(O)OC[C@H]1O[C@@H](N3C=NC4=C3N=CN=C4N)[C@H](O)[C@@H]1O)C1=NC(=O)NC(=O)C1=N2
- CoA (MNXM727276; chebi:57287), C21H32N7O16P3S, charge -4, SMILES CC(C)(COP(=O)([O-])OP(=O)([O-])OC[C@H]1O[C@@H](N2C=NC3=C2N=CN=C3N)[C@H](O)[C@@H]1OP(=O)([O-])[O-])[C@@H](O)C(=O)NCCC(=O)NCCS
- NAD(+) (MNXM8; chebi:57540), C21H26N7O14P2, charge -1, SMILES NC(=O)C1=CC=C[N+]([C@@H]2O[C@H](COP(=O)([O-])OP(=O)([O-])OC[C@H]3O[C@@H](N4C=NC5=C4N=CN=C5N)[C@H](O)[C@@H]3O)[C@@H](O)[C@H]2O)=C1
- H2O (WATER; mnx:WATER), H2O, charge 0, SMILES [H]O[H]

The same reaction in each source database:
- BiGG FAOXC1811601m (Beta oxidation fatty acid): 5 Acetyl-CoA + 4 Flavin adenine dinucleotide reduced + 5 H+ + 5 Nicotinamide adenine dinucleotide - reduced + Octanoyl-CoA (n-C8:0CoA) = 5 Coenzyme A + 4 Flavin adenine dinucleotide oxidized + 5 H2O H2O + 5 Nicotinamide adenine dinucleotide + Trans-Octadec-2-enoyl-CoA
- VMH FAOXC1811601m: 5 Water + 5 Nicotinamide adenine dinucleotide + 5 Coenzyme A + 4 Flavin adenine dinucleotide oxidized + trans-Octadec-2-enoyl-CoA => 5 h + 5 Nicotinamide adenine dinucleotide - reduced + 5 Acetyl-CoA + 4 Flavin adenine dinucleotide reduced + Octanoyl-CoA (n-C8:0CoA)
